MNXR187114: tryptophan N-hydroxylase

Reaction: N-hydroxy-L-tryptophan (MNXM2703) + Flavin (MNXM729101) + H2O (WATER) = Reduced flavin (MNXM728242) + O2 (MNXM735438) + L-tryptophan (MNXM741553)
Not balanced or not checked.

The same reaction in each source database:
- ModelSEED rxn46851 (tryptophan N-hydroxylase): O2 + L-Tryptophan + Reduced flavin = H2O + 2 H+ + Flavin + N-Hydroxy-L-tryptophan
